Candidate Homo sapiens genes, from OCR of the figure and alias matching: IL2, IFNG, TH, APCS

Caption: A model for interplay between alloimmunity and autoreactivity in graft rejection. Graft damage elicited by alloreactive T and B cells primed through the direct and/or indirect allorecognition pathways results in the release of alloantigens and self-antigens. Auto and alloantigens shed from the injured graft are processed and presented through the indirect recognition pathway by host antigen presenting cells in the context of HLA class II molecules. The development of autoreactive cellular and humoral immune responses to self-antigens is secondary to alloimmune responses where repeated exposure of recipient CD4+ T cells to self-antigens and pro-inflammatory cytokines (IL-2, INF γ, IL-17a) overrides the threshold for self-tolerance.
Paper: Non-MHC Antigenic Targets of the Humoral Immune Response in Transplantation. Qiuheng Zhang, et al. Curr Opin Immunol. ;22(5):682-688. PMC2967651, Figure 1
Pathway figure: A model for interplay between alloimmunity and autoreactivity in graft rejection
